KYNU (Homo sapiens): relations recorded in KEGG
These relations were computed from reaction records, so a cited paper may support only one of the underlying steps.

KYNU catalyses a step that follows the step catalysed by NFS1.
KYNU catalyses a step that precedes the step catalysed by AARS2 [PMID 9180257].